Relations of Homo sapiens biotinate in HumanCyc, through Pathway Commons
The pairs below are inferred automatically from reactions and complexes. Any citations are for those, not for the pair itself.

biotinate is produced from biotin amide.
biotinate is used to produce biotinyl-5'-AMP(1-).